Organism: Homo sapiens
Source: CellChatDB v2

Ligand -> receptor pairs (+ joins subunits):
- CTSG -> FPR1 (secreted signaling; PMID 26516201)

Ligand-side genes: CTSG (Cathepsin G)
Receptor genes: FPR1 (N-formyl peptide receptor 1)

Signalling family: CTSG signalling